heat shock protein HslV (hslV, PA5053)

Organism: Pseudomonas aeruginosa PAO1
Location: Cytoplasmic
General function: protein folding, proteolysis involved in cellular protein catabolic process, proteolysis
Specific function: threonine-type endopeptidase activity

Reactions:
a protein + H2O => a peptide

Gene Ontology:
Component: proteasome core complex; HslUV protease complex
Function: threonine-type endopeptidase activity
Process: protein folding; proteolysis involved in cellular protein catabolic process; proteolysis